# TPP regulon

Organism: Corynebacterium efficiens YS-314
Source: RegPrecise 3
Regulator type: RNA regulatory element
Size: 12 genes in 4 operons
Method: comparative genomics reconstruction; positions are relative to the first gene's start codon

Regulated operons:
- thiC. Element: CGGCAGTCCCCACGG... at 100 (score 57.4). Genes: thiC (CE1407): Phosphomethylpyrimidine synthase.
- thiE-thiO-thiS-thiG-thiF. Element: CCAACCCCCACGGGC... at -113 (score 51.5). Genes: thiE (CE1933): Thiamin-phosphate pyrophosphorylase (EC 2.5.1.3); thiO (CE1934): Glycine oxidase ThiO (EC 1.4.3.19); thiS (CE1935): Sulfur carrier protein ThiS; thiG (CE1936): Thiazole synthase; thiF (CE1937): Sulfur carrier protein adenylyltransferase ThiF.
- thiM-thiED-tenA. Element: AGAACCAGGCACGGG... at -95 (score 55.5). Genes: thiM (CE1592): Hydroxyethylthiazole kinase (EC 2.7.1.50); thiED-tenA (CE1591): Thiamin-phosphate pyrophosphorylase (EC 2.5.1.3) / Phosphomethylpyrimidine kinase (EC 2.7.4.7) / Thiaminase II (EC 3.5.99.2).
- ykoE-ykoD-ykoC-hmpK. Element: CGATATTGCACGGGT... at -98 (score 60.6). Genes: ykoE (CE1134): Substrate-specific component YkoE of thiamin-regulated ECF transporter for HydroxyMethylPyrimidine; ykoD (CE1135): Duplicated ATPase component YkoD of energizing module of thiamin-regulated ECF transporter for HydroxyMethylPyrimidine; ykoC (CE1136): Transmembrane component YkoC of energizing module of thiamin-regulated ECF transporter for HydroxyMethylPyrimidine; hmpK (CE1137): predicted hydroxymethylpyrimidine kinase.

Biological process: Thiamine biosynthesis
Effector: Thiamine pyrophosphate
Regulator family: RF00059
Regulog: TPP - Corynebacteriaceae
